Regulon: NagQ regulon
Organism: Reinekea sp. MED297
Source: RegPrecise 3
Regulator type: Transcription factor
Regulation mode: repressor
Size: 9 genes in 5 operons
Method: comparative genomics reconstruction; positions are relative to the first gene's start codon
Biological process: N-acetylglucosamine utilization
Effector: N-acetylglucosamine
Regulator family: GntR/Others
Regulator locus tag: MED297_03120
Regulog: NagQ - Oceanospirillales/Alteromonadales

Regulated operons:
- MED297_20052. Site: TGGTTTTGTGGTGGTATC at -78 (score 4.9). Genes: MED297_20052: Predicted N-acetylglucosamine transporter.
- cdxA. Site: AGGTATTTAATTGGTATT at -51 (score 5.8). Genes: cdxA (MED297_11870): Chitodextrinase precursor (EC 3.2.1.14).
- MED297_05914. Site: AGGTATTATATTGGTATT at -44 (score 5.9). Genes: MED297_05914: Hypothetical protein.
- nagK-nagQ-nagA-nagA-nagB. Site: TGGTATTAAATTGGTATT at -73 (score 6.1). Genes: nagK (MED297_03115): N-acetylglucosamine kinase of eukaryotic type (EC 2.7.1.59); nagQ (MED297_03120): Transcriptional regulator of N-Acetylglucosamine utilization, GntR family; nagA (MED297_03125): N-acetylglucosamine-6-phosphate deacetylase (EC 3.5.1.25); nagA (MED297_03130): N-acetylglucosamine-6-phosphate deacetylase (EC 3.5.1.25); nagB (MED297_03135): Glucosamine-6-phosphate deaminase (EC 3.5.99.6).
- chiA. Site: AATGCCAAAGAGATACCA at -144 (score -2.1). Genes: chiA (MED297_00800): Chitinase (EC 3.2.1.14).
